A drug group

[Class]
- Metabolizing enzyme substrate
- DG02917  MAO substrate

Name of this drug group: MAOA substrate
KEGG drug group DG03178

[Members]
- Sumatriptan
- D00451  Sumatriptan (JAN/USP/INN)  <JP/US>
- D00676  Sumatriptan succinate (JAN/USP)  <JP/US>
- D00415  Zolmitriptan (JAN/USP/INN)  <JP/US>
- Almotriptan
- D02824  Almotriptan (USAN)
- D02825  Almotriptan malate (USP)  <US>
- Safinamide
- D10158  Safinamide (USAN/INN)
- D10191  Safinamide mesylate (USAN); Safinamide mesilate (JAN)  <JP/US>
